Mesyanzhinovviridae DNA polymerase
KEGG ortholog K26661
Symbol: pol
